Trp53cor1 (MGI:MGI:3801771)
Organism: Mus musculus
Type: Gene Ontology causal activity model

Annotated activities:
- Trp53cor1 acts causally upstream of or within regulation of gene expression [mutant phenotype: PMID 26034286]
- Trp53cor1 acts causally upstream of or within negative regulation of gene expression [mutant phenotype: PMID 20673990]
- Trp53cor1 has protein binding; input Hnrnpk [physical interaction: PMID 20673990]
Other statements:
- Trp53cor1 (part of ribonucleoprotein complex) [direct assay: PMID 21709260]